Olfr748 (MGI:MGI:3030582)
GO-CAM causal activity model. Organism: Mus musculus.

Annotated activities:
- Or11h23 acts causally upstream of or within sensory perception of smell [PMID 14611657]
- Or11h23 acts causally upstream of or within G protein-coupled receptor signaling pathway [PMID 14611657]
- Or11h23 has olfactory receptor activity [PMID 14611657]
Other statements:
- Or11h23 (located in membrane) [PMID 14611657]